retrorsine
Rattus norvegicus, Comparative Toxicogenomics Database, MeSH C003300

Retrorsine results in increased expression of:
- Cyp1a1, Cyp1a2, Cyp2b1, Cyp2b2, Cyp2e1 (PMID 24799337)

Effects on cell and tissue processes:
- Quinidine inhibits the reaction [retrorsine results in increased cell death], in Hepatocytes, Cells, Cultured (PMID 24799337)
- retrorsine results in increased cell death, in Hepatocytes, Cells, Cultured (PMID 24799337)
- tetrahydropalmatine inhibits the reaction [retrorsine results in increased cell death], in Hepatocytes, Cells, Cultured (PMID 24799337)
